PRPF4: innate immunity interactions
Curated in InnateDB. Organism: Homo sapiens.

- PRPF4 interacts with Stat3 (physical association). pull down, epithelial cell, embryonic kidney cell line, PMID 24013128